Alpha-ribazole biosynthesis in Mesorhizobium japonicum (strain LMG 29417 / CECT 9101 / MAFF 303099) (Mesorhizobium loti (strain MAFF 303099))

Class: Nucleoside biosynthesis

Sub-pathway: alpha-ribazole from 5,6-dimethylbenzimidazole
Step 1 of 2: Nicotinate-nucleotide--dimethylbenzimidazole phosphoribosyltransferase, gene cobT (mlr1389), UniProt Q98KN9, EC 2.4.2.21
  5,6-dimethylbenzimidazole + nicotinate beta-D-ribonucleotide = alpha-ribazole 5'-phosphate + nicotinate + H(+) [RHEA:11196]
  Evidence for the pathway: by sequence model
